EC 1.5.3.10: dimethylglycine oxidase (BRENDA)
Synonyms: dimethylglycine dehydrogenase, DMGO, DMGO1, DMGO2
KEGG pathways: Glycine, serine and threonine metabolism
MetaCyc pathways: glycine betaine degradation I

Protein in Arthrobacter globiformis: dmg (Q9AGP8) [Meskys 2001]; bifunctional enzyme [Leys 2003]; studied in [Scrutton 2005, Basran 2006, Tralau 2009]; two dmg genes, dmg and dmg2 [Casaite 2011]
Reaction and mechanism in Arthrobacter globiformis: N,N-dimethylglycine + 5,6,7,8-tetrahydrofolate + O2 = sarcosine + 5,10-methylenetetrahydrofolate + H2O2 (reaction mechanism, substrate binding structures, bifunctional enzyme catalyzing the formation of 5,10-methylne tetrahydrofolate and the oxidation of N,N-dimethylglycine, active site structures, Tyr259 and His225 are involved in catalysis) [Leys 2003]; N,N-dimethylglycine + 5,6,7,8-tetrahydrofolate + O2 = sarcosine + 5,10-methylenetetrahydrofolate + H2O2 (tetrahydrofolate-binding site of enzyme is highly specific for reduced folate compounds and enhances the nucleophilic character of the tetrahydrofolate N10 position) [Scrutton 2005]
Natural substrates and products in Arthrobacter globiformis: N,N-dimethylglycine + H2O + O2 -> sarcosine + formaldehyde + H2O2 (involved in tetrahydrofolate-dependent assimilation of methyl groups) [Meskys 2001]; bifunctional enzyme catalyzing the formation of 5,10-methylene tetrahydrofolate and the oxidation of N,N-dimethylglycine, folate binding and active site, a large channel connects both active sites, the channeling is kinetically controlled by terahydrofolate binding, overview [Leys 2003]; N,N-dimethylglycine + H2O + O2 -> sarcosine + formaldehyde + H2O2 [Casaite 2011]
Substrates and products in Arthrobacter globiformis: N,N-dimethylglycine + 5,6,7,8-tetrahydrofolate + O2 -> sarcosine + 5,10-methylenetetrahydrofolate + H2O2 [Leys 2003]; N,N-dimethylglycine + H2O + O2 -> sarcosine + formaldehyde + H2O2 (In the absence of tetrahydrofolate, formaldehyde is the second product of catalysis, formed by hydrolysis of a labile iminium intermediate. In the cell, toxic formaldehyde is not produced and these enzymes catalyse the formation of 5,10-methylene-THF from THF and the labile iminium intermediate.) [Leys 2003]; N,N-dimethylglycine + H2O + O2 -> sarcosine + formaldehyde + H2O2 [Basran 2006]; N,N-dimethylglycine + H2O + O2 -> sarcosine + formaldehyde + H2O2 (the oxidation of dimethylglycine is coupled to the synthesis of 5,10-methylenetetrahydrofolate through an unusual substrate channeling mechanism. Uncoupling of the active sites can be achieved by mutagenesis or deletion of the 5,10-methylenetetrahydrofolate synthase site and this leads to accumulation of intracellular formaldehyde. Channeling occurs by nonbiased diffusion of the labile intermediate through a large solvent cavity connecting both active sites) [Tralau 2009]
Cofactors in Arthrobacter globiformis: flavin (8alpha-N1-histidyl flavin) [Meskys 2001]; FAD (covalently bound to the N-terminus, biding site structure) [Leys 2003]; FAD [Scrutton 2005, Tralau 2009]
Activators (+) in Arthrobacter globiformis: glycine betaine [Casaite 2011]
Inhibitors (-) in Arthrobacter globiformis: NaCl (the specific activity of DMGO decreased when cells are grown in the medium with high NaCl concentration. High osmolarity inhibits the activity of the enzyme, but not in the case of the medium with glycine betaine as the sole carbon source) [Casaite 2011]
KM in Arthrobacter globiformis: 2 mM for N,N-dimethylglycine [Meskys 2001]; 2.4 mM for N,N-dimethylglycine (wild-type enzyme) [Leys 2003]; 47 mM for N,N-dimethylglycine (mutant Y259F) [Leys 2003]; 59 mM for N,N-dimethylglycine (mutant H225Q) [Leys 2003]; 0.041 mM for O2 (wild-type, pH 8.5, 25°C) [Basran 2006]; 0.117 mM for O2 (mutant H225Q, pH 8.5, 25°C) [Basran 2006]; 2.4 mM for N,N-dimethylglycine (wild-type, pH 8.5, 25°C) [Basran 2006]; 47 mM for N,N-dimethylglycine (mutant Y259F, pH 8.5, 25°C) [Basran 2006]; 142 mM for N,N-dimethylglycine (mutant H225Q, pH 8.5, 25°C) [Basran 2006]; 1.39 mM for N,N-dimethylglycine (DMGO1, pH 9.0, temperature not specified in the publication) [Casaite 2011]; 1.86 mM for N,N-dimethylglycine (DMGO2, pH 9.0, temperature not specified in the publication) [Casaite 2011]
kcat in Arthrobacter globiformis: 14.3 s-1 for N,N-dimethylglycine [Meskys 2001]; 0.047 s-1 for N,N-dimethylglycine (mutant Y259F) [Leys 2003]; 4.35 s-1 for N,N-dimethylglycine (mutant H225Q) [Leys 2003]; 10.6 s-1 for N,N-dimethylglycine (wild-type enzyme) [Leys 2003]; 0.047 s-1 for N,N-dimethylglycine (mutant Y259F, pH 8.5, 25°C) [Basran 2006]; 10.6 s-1 for N,N-dimethylglycine (wild-type, pH 8.5, 25°C) [Basran 2006]; 13.6 s-1 for N,N-dimethylglycine (mutant H225Q, pH 8.5, 25°C) [Basran 2006]
Function in Arthrobacter globiformis: metabolism (in high-salinity media with 1 M NaCl, Arthrobacter globiformis accumulates 360 mM of glycine betaine when the main source of carbon is glucose and 180 mM glycine betaine when the sole carbon source is glycine betaine) [Casaite 2011]
Expression in Arthrobacter globiformis: up-regulated (glycine betaine induces the expression of the dmg genes by about 300fold at 5 mM) [Casaite 2011]
Localisation in Arthrobacter globiformis: mitochondrion [Leys 2003]
Source tissue in Arthrobacter globiformis: cell culture [Meskys 2001]; hepatocyte [Meskys 2001]; culture condition:glycine betaine-grown cell [Casaite 2011]
Variants in Arthrobacter globiformis: H225Q (site-directed mutagenesis, reduced catalytic activity compared to the wild-type enzyme) [Leys 2003]; Y259F (site-directed mutagenesis, reduced catalytic activity compared to the wild-type enzyme) [Leys 2003]; H225Q (modest changes in kinetic parameters, no stabilization of FADH2-iminium charge-transfer complex) [Basran 2006]; Y259F (able to oxidize substrate, steady-state turnover is attenuated 200fold, rate of FAD reduction is substantially impaired, no stabilization of FADH2-iminium charge-transfer complex) [Basran 2006]; D552A (mutation leads to increased formaldehyde release) [Tralau 2009]; complete removal of 5,10-CH2-THF synthase domain through expression of a truncated version generates a mutant enzyme unable to avoid hydrolysis of the imine species generated following amine oxidation [Tralau 2009]
Subunits in Arthrobacter globiformis: x * 88000, SDS-PAGE [Meskys 2001]
Molecular weight in Arthrobacter globiformis: 88000 Da (x * 88000, SDS-PAGE) [Meskys 2001]
pH optimum in Arthrobacter globiformis: 8-10 [Meskys 2001]; 9.5 (DMGO1 and DMGO2) [Casaite 2011]
Temperature optimum in Arthrobacter globiformis: 30 °C (DMGO2) [Casaite 2011]; 37 °C (DMGO1) [Casaite 2011]
Crystal structure in Arthrobacter globiformis: purified recombinant wild-type enzyme, sitting-drop vapour diffusion method, 0.004 ml of protein solution containing 15 mg/ml protein, mixed with 0.002 ml reservoir solution containing 15% PEG 5000 monomethylether, 0.2 M MgCl2, and 0.1 M HEPES, pH 7.5, magnesium salt can be exchanged for acetate, for complexing the crystals are soaked in a solution containing folic or folinic acid in 15% PEG 5000 monomethylether and 0.3 M NaCl for 10 min, X-ray diffraction structure determination and analysis at 1.60 A resolution [Leys 2003]; in complex with folate compounds. N-terminal region covalently binds FAD and has dimethylglycine dehydrogenase activity [Scrutton 2005]; mutant D552A in complex with tetrahydrofolate. Presence of one water molecule instead of the Asp552 side chain [Tralau 2009]
Cloning in Arthrobacter globiformis: expression in Escherichia coli [Meskys 2001, Tralau 2009]; expression of wild-type and mutant enzymes in Escherichia coli [Leys 2003]; two dmg genes, dmg and dmg2, DNA and amino acid sequence determination, genetic organization, quantitative real-time pCR expression analysis [Casaite 2011]
Purification in Arthrobacter globiformis: to homogeneity, recombinant enzyme [Meskys 2001]
Names used in Arthrobacter globiformis: DMGO [Leys 2003, Casaite 2011]; dimethylglycine dehydrogenase [Casaite 2011]; DMGO1 [Casaite 2011]; DMGO2 [Casaite 2011]

Protein in Cylindrocarpon didymum: studied in [Mori 1980]
Natural substrates and products in Cylindrocarpon didymum: N,N-dimethylglycine + H2O + O2 -> sarcosine + formaldehyde + H2O2 [Mori 1980]
Cofactors in Cylindrocarpon didymum: FAD [Mori 1980]
Inhibitors (-) in Cylindrocarpon didymum: 5,5-dithio-bis(2-nitrobenzoic acid) (28% inhibition at 1 mM) [Mori 1980]; Ag+ (45% inhibition at 1 mM) [Mori 1980]; Hg2+ (89% inhibition at 1 mM) [Mori 1980]; iodoacetate (complete inhibition at 1 mM) [Mori 1980]; Mn2+ (30% inhibition at 1 mM) [Mori 1980]; Zn2+ (51% inhibition at 1 mM) [Mori 1980]
KM in Cylindrocarpon didymum: 9.1 mM for N,N-dimethylglycine [Mori 1980]
Specific activity in Cylindrocarpon didymum: 12.3 µmol/min/mg [Mori 1980]
Source tissue in Cylindrocarpon didymum: cell culture [Mori 1980]; hepatocyte [Mori 1980]
Subunits in Cylindrocarpon didymum: dimer (2 * 82000, SDS-PAGE) [Mori 1980]
Molecular weight in Cylindrocarpon didymum: 82000 Da (2 * 82000, SDS-PAGE) [Mori 1980]; 170000 Da (gel filtration) [Mori 1980]
pH optimum in Cylindrocarpon didymum: 8.5-9 [Mori 1980]
pH stability in Cylindrocarpon didymum: 6-7.5 (40°C for 15 min: stable between) [Mori 1980]
Purification in Cylindrocarpon didymum: to homogeneity, chromatography steps [Mori 1980]

Protein in Cylindrocarpon didymum M-1: studied in [Mori 1980]
Natural substrates and products in Cylindrocarpon didymum M-1: N,N-dimethylglycine + H2O + O2 -> sarcosine + formaldehyde + H2O2 [Mori 1980]

Protein in Arthrobacter globiformis NRRL B-2979: two dmg genes, dmg and dmg2 [Casaite 2011]
Natural substrates and products in Arthrobacter globiformis NRRL B-2979: N,N-dimethylglycine + H2O + O2 -> sarcosine + formaldehyde + H2O2 [Casaite 2011]

References:
[Meskys 2001] Meskys, R.; Harris, R.J.; Casaite, V.; Basran, J.; Scrutton, N.S. Organization of the genes involved in dimethylglycine and sarcosine degradation in Arthrobacter spp. Implications for glycine betaine catabolism (2001), Eur. J. Biochem., 268, 3390-3398.
[Mori 1980] Mori, N.; Kawakami, B.; Tani, Y.; Yamada, H. Purification and properties of dimethylglycine oxidase from Cylindrocarpon didymum M-1 (1980), Agric. Biol. Chem., 44, 1383-1389.
[Leys 2003] Leys, D.; Basran, J.; Scrutton, N.S. Channelling and formation of 'active' formaldehyde in dimethylglycine oxidase (2003), EMBO J., 22, 4038-4048.
[Scrutton 2005] Scrutton, N.S.; Leys, D. Crystal structure of DMGO provides a prototype for a new tetrahydrofolate-binding fold (2005), Biochem. Soc. Trans., 33, 776-779.
[Basran 2006] Basran, J.; Fullerton, S.; Leys, D.; Scrutton, N.S. Mechanism of FAD reduction and role of active site residues His-225 and Tyr-259 in Arthrobacter globiformis dimethylglycine oxidase: analysis of mutant structure and catalytic function (2006), Biochemistry, 45, 11151-11161.
[Tralau 2009] Tralau, T.; Lafite, P.; Levy, C.; Combe, J.P.; Scrutton, N.S.; Leys, D. An internal reaction chamber in dimethylglycine oxidase provides efficient protection from exposure to toxic formaldehyde (2009), J. Biol. Chem., 284, 17826-17834.
[Casaite 2011] Casaite, V.; Poviloniene, S.; Meskiene, R.; Rutkiene, R.; Meskys, R. Studies of dimethylglycine oxidase isoenzymes in Arthrobacter globiformis cells (2011), Curr. Microbiol., 62, 1267-1273.